Regulator: A1/b1 integrin
Type: complex
Organism: Homo sapiens
Identifier: SIGNOR-C159
Members: ITGB1, ITGA1

Targets:
1. A1/b1 integrin (complex) up-regulates Cell_adhesion (phenotype) (indirect). PMID 25388208
2. A1/b1 integrin (complex) up-regulates the activity of PTK2 (indirect). PMID 15688067